Organism: Homo sapiens

Regulation collected from pathway and interaction resources:
CD244 (Natural killer cell receptor 2B4) acts on [this gene product] [Cellinker; PMID 32589946]
CRTAM (Cytotoxic and regulatory T-cell molecule) acts on [this gene product] [Cellinker; PMID 32589946]
FLT4 (Vascular endothelial growth factor receptor 3) acts on [this gene product] [Cellinker; PMID 32589946]
IGSF21 (Immunoglobulin superfamily member 21) acts on [this gene product] [Cellinker; PMID 32589946]
FOXP3 (Forkhead box protein P3) regulates transcription of [this gene product] [HTRIdb; PMID 20554955]

Intercellular roles and location: adhesion, cell adhesion, cell surface, ecm, intracellular, plasma membrane, plasma membrane transmembrane, secreted, transmembrane, transmembrane predicted

Target: MUC15
Identifier: Q8N387
Protein name: Mucin-15